D-apionolactone lactonohydrolase
KEGG reaction R12670

Equation:
D-Apionolactone + H2O <=> D-Apionate

Compounds:
- H2O (C00001, H2O)
- D-Apionolactone (C22218, C5H8O5)
- D-Apionate (C22219)

Enzymes:
- D-apionolactonase (EC 3.1.1.115)
